A compound

[Properties]
Formula: C12H21N. HCl
Exact mass: 215.1441
Mol weight: 215.76

This compound is Rimantadine hydrochloride.
KEGG compound C08094

[Comment]
Same as: D00901

[Cross-references]
CAS: 1501-84-4
PubChem: 10294
ChEBI: 8865
J-GLOBAL: J394.697E
